L-valine biosynthesis in Methylobacterium nodulans (strain LMG 21967 / CNCM I-2342 / ORS 2060)

Class: Amino-acid biosynthesis

Sub-pathway: L-valine from pyruvate
Step 2 of 4: Ketol-acid reductoisomerase (NADP(+)), gene ilvC (Mnod_2857), UniProt B8IGT3, EC 1.1.1.86
  (2R)-2,3-dihydroxy-3-methylbutanoate + NADP(+) = (2S)-2-acetolactate + NADPH + H(+) [RHEA:22068]
  (2R,3R)-2,3-dihydroxy-3-methylpentanoate + NADP(+) = (S)-2-ethyl-2-hydroxy-3-oxobutanoate + NADPH + H(+) [RHEA:13493]
  Cofactors: Mg(2+)
  Function: Involved in the biosynthesis of branched-chain amino acids (BCAA). Catalyzes an alkyl-migration followed by a ketol-acid reduction of (S)-2-acetolactate (S2AL) to yield (R)-2,3-dihydroxy-isovalerate. In the isomerase reaction, S2AL is rearranged via a Mg-dependent methyl migration to produce 3-hydroxy-3-methyl-2-ketobutyrate (HMKB). In the reductase reaction, this 2-ketoacid undergoes a metal-dependent reduction by NADPH to yield (R)-2,3-dihydroxy-isovalerate.
  Evidence for the pathway: by sequence model
